A drug

[Properties]
* Formula: C55H87NO14
* Exact mass: 985.6127
* Mol weight: 986.28

[Efficacy]
* Immunosuppressant

The drug described above: Umirolimus (USAN/INN)
KEGG drug D09983

[Comment]
* Sirolimus derivative
* Prevention of restenosis

[Cross-references]
* CAS: 851536-75-9
* PubChem: 135626704
* LigandBox: D09983
